Type: synthetic organic, approved drug

Targets:
- xanthine dehydrogenase [XDH] (inhibitor, inhibition; pKi 5.2; human; PMID 8691450)
- xanthine dehydrogenase [XDH] (inhibitor, inhibition; pIC50 5.4; human; PMID 8691450)

Ligand: allopurinol